Relations of Homo sapiens TMEM179B in Comparative Toxicogenomics Database, through Pathway Commons
This database curates links between chemicals and genes. Its gene-to-gene pairs are inferred by rule, often only because both genes are linked to the same chemical, so the cited papers may not show a direct effect.

TMEM179B has its expression controlled by INS [PMID 28628672].
TMEM179B is affected by 3-isobutyl-1-methyl-7H-xanthine [PMID 28628672]; 4,4'-sulfonyldiphenol [PMID 28628672]; Bisphenol B [PMID 34186270]; FR900359 [PMID 37730182]; bisphenol A [PMID 25181051, 29275510, 34186270]; bisphenol F [PMID 28628672]; cadmium atom [PMID 35301059]; cisplatin [PMID 27392435]; dexamethasone [PMID 28628672]; doxorubicin [PMID 29803840]; indometacin [PMID 28628672]; ivermectin [PMID 32959892]; valproic acid [PMID 23179753, 25979313, 28001369, 29154799].